NUDT14 (Homo sapiens): relations recorded in Comparative Toxicogenomics Database
Pathway Commons computed the links between genes from records about chemicals. Many just mean that two genes share a chemical or a treatment in the cited papers.

NUDT14 has its expression controlled by INS [PMID 28628672].
NUDT14 is affected by 3-isobutyl-1-methyl-7H-xanthine [PMID 28628672]; 4,4'-sulfonyldiphenol [PMID 28628672]; 5-aza-2'-deoxycytidine [PMID 23300844]; acrylamide [PMID 32763439]; benzo[a]pyrene [PMID 20106945, 21632981, 27901495]; bisphenol A [PMID 27685785, 28628672, 32156529]; cisplatin [PMID 23300844, 27392435]; crocidolite asbestos [PMID 29523930]; dexamethasone [PMID 28628672]; diazinon [PMID 22964155]; ethanol [PMID 29432896]; indometacin [PMID 28628672]; nickel sulfate [PMID 22714537]; quercetin [PMID 21632981]; sodium arsenite [PMID 29301061]; temozolomide [PMID 31758290]; tris(2-butoxyethyl) phosphate [PMID 29024780]; valproic acid [PMID 29154799].